Reaction: (E)-ferulate [side 1] = (E)-ferulate [side 2]
Mass and charge balanced. Transport between compartments.

The same reaction in each source database:
- BiGG: Ferulate [model boundary] = Ferulate [extracellular]
- BiGG: Ferulate [periplasm] = Ferulate [extracellular]
- BiGG: Ferulate [cytosol] = Ferulate [periplasm]
- ModelSEED: Ferulate [inside] = Ferulate [outside]
- ModelSEED: Ferulate [outside] = Ferulate [inside]

Names: EX fer LPAREN e RPAREN; Ferulate transport via diffusion extracellular to periplasm; Ferulate transport via diffusion periplasm; ferulate transport via diffusion (extracellular to periplasm); FERtex; ferulate transport via diffusion; ferulate transport via diffusion ( periplasm ); FERtpp

Source identifiers: BiGG EX_fer_e, BiGG FERtex, BiGG FERtpp, ModelSEED rxn12795, ModelSEED rxn12796
MetaNetX MNXR99584
